CYP11B1: pathway-derived functional interactions
Reactome functional interaction network. Organism: Homo sapiens.

CYP11B1 is acted on by [activation] POMC.
CYP11B1 is acted on by [expression control] ATF1, ATF2, CREB1.